Curated chemical-gene interactions, Comparative Toxicogenomics Database
Organism: organism not stated

Interactions in context:
- GPX1 protein results in increased chemical synthesis of the compound (PMID 16008523)
- Arsenic Trioxide inhibits the reaction [GSR protein results in increased reduction of the compound] (PMID 24634002)
- Arsenic Trioxide promotes the reaction [GSR protein binds to the compound] (PMID 24634002)
- GSR results in increased reduction of the compound (PMID 15621716)
- Thallium analog inhibits the reaction [GSR results in increased reduction of the compound] (PMID 15621716)
- SOD1 protein mutant form results in increased abundance of the compound (PMID 11181815)
- SOD2 protein affects the chemical synthesis of the compound (PMID 19905985)

Compound: Glutathione Disulfide (MeSH D019803)
